Text mining of the figure suggests these Homo sapiens genes: COL8A1, ADAMTS2, ADAMTS4, PTK2, PIK3CA, PIK3CB, PIK3CD, PIK3CG, PIK3R3, PIK3R4, PIK3R5, PIK3R6, PIK3R1, PIK3R2, AKT1, AKT2, AKT3

Caption: This graphical abstract illustrates that COL8A1 drives prostate cancer progression by directly binding ADAMTS2, activating the FAK/PI3K/AKT signaling pathway, and promoting immune cell infiltration in the tumor microenvironment
Paper: COL8A1 promotes prostate cancer progression via modulating tumor immune infiltration and activating the FAK/PI3K/AKT pathway through ADAMTS2 regulation. Jinrun Wang, et al. Sci Rep. 2026;16(NA). PMC12913888, F9
Pathway figure: COL8A1 promotes prostate cancer progression via modulating tumor immune infiltration and activating the FAK/PI3K/AKT pathway through ADAMTS2 regulation
